Type: small molecule
Organism: Homo sapiens

Targets:
1. [this small molecule] up-regulates the activity of BDKRB2 by chemical activation. PMID 31160049

Regulator: Kallidin
Identifier: CHEBI:6102